Text mining of the figure suggests these Homo sapiens genes: AXIN2, DVL3, DVL2, FZD9, DVL1, AXIN1, FZD4, FZD2, APC, FZD8, FZD5, FZD1, RUNX2, FZD7, FZD10, FZD6, FZD3

Caption: Schematic representation of Wnt pathway involved in the osteogenic and adipogenic differentiation of huAFMSCs. Our paper demonstrates that osteogenic commitment of these cells is linked to the stimulation of Wnt signal leading to the final transcriptional activation of early osteogenic markers such as RUNX-2 and ALP, mediated by β-catenin. DKK1 is a secreted Wnt antagonist that may be used as a drug to inhibit Wnt signal. In contrast, adipogenic commitment involves early inhibition of Wnt pathway leading to ubiquitination/degradation of β-catenin. This results in the transcription of PPARγ and FABP4, considered as the main initiators of adipogenesis. APC, adenomatous polyposis coli; βcat, β-catenin; CK1, casein kinase 1; DKK1, dickkopf 1; Dvl, Dishevelled; GSK3β, glycogen synthase kinase 3β; LRP5/6, low density lipoprotein receptor-related protein 5/6
Paper: Wnt Signaling Behaves as a “Master Regulator” in the Osteogenic and Adipogenic Commitment of Human Amniotic Fluid Mesenchymal Stem Cells. Iolanda D’Alimonte, et al. Stem Cell Rev. 2013;9(5):642-654. PMC3785124, Figure
Pathway figure: Wnt pathway involved in the osteogenic and adipogenic differentiation of huAFMSCs
